Pathway figure: Tunning CO2 Separation Performance of Ionic Liquids through Asymmetric Anions
Paper: Tunning CO2 Separation Performance of Ionic Liquids through Asymmetric Anions. Bruna F. Soares, et al. Molecules. 2022 Jan;27(2):413. PMC8778609, SF4

Caption: Reaction pathway for the synthesis of [C2mim][CF3BF3] (a) and [C2mim][CF3SO2C(CN)2] (b) used in this study.
